Causal activity model. Organism: Mus musculus.

1. activity of Large1 [PMID 22270369]
   is causally upstream of or within protein modification process [PMID 22270369]

2. activity of Pomgnt1 [PMID 22270369]
   is causally upstream of or within protein modification process [PMID 22270369]

3. activity of Fkrp [PMID 22270369]
   is causally upstream of or within protein modification process [PMID 22270369]

4. activity of Large1 [PMID 22270369]
   is causally upstream of or within gene expression [PMID 22270369]

5. activity of Pomgnt1 [PMID 22270369]
   is causally upstream of or within gene expression [PMID 22270369]

6. activity of Fkrp [PMID 22270369]
   is causally upstream of or within gene expression [PMID 22270369]

Gene products: Fkrp, Large1, Pomgnt1

Model: Large1, Pomgnt1, Fkrp mouse PMID:22270369